SNRNP200: pathway-derived functional interactions
Reactome functional interaction network. Organism: Homo sapiens.

SNRNP200 acts on [catalysis, same complex, shared input] ACIN1, AQR, BCAS2, BUD13, BUD31, C9ORF78, CACTIN, CASC3, CCDC12, CDC5L, CRNKL1, CTNNBL1, CWC15, CWC22, CWC25, CWC27, CWF19L2, DDX41, DHX16, DHX35, DHX38, DHX8, EIF4A3, FAM32A, FAM50A, GCFC2, GPATCH1, GPKOW, HSPA8, ISY1, LENG1, MAGOH, MAGOHB, MFAP1, NKAP, NSRP1, PLRG1, PNN, PPIE, PPIG, PPIL1, PPIL2, PPIL3, PPIL4, PPWD1, PRCC, PRKRIP1, PRPF18, PRPF19, PRPF38A, RBM22, RBM8A, RBMX2, RNF113A, RNPS1, SAP18, SDE2, SLU7, SNIP1, SNW1, STEEP1, SYF2, TFIP11, UBL5, UPF3B, WBP4, WDR70, XAB2, YJU2, ZMAT2, ZNF830.
SNRNP200 acts on and is acted on by [catalysis, same complex, shared input] DHX15, PQBP1, WBP11.
SNRNP200 is acted on by [expression control] CTCF.
SNRNP200 is functionally linked, without direction, to [same complex, shared input] ALYREF, CCAR1, CDC40, CHERP, DDX39B, DDX42, DDX46, DDX5, DHX9, DNAJC8, FUS, GTF2F1, GTF2F2, HNRNPA1, HNRNPA2B1, HNRNPA3, HNRNPC, HNRNPD, HNRNPF, HNRNPH1, HNRNPH2, HNRNPK, HNRNPL, HNRNPM, HNRNPR, HNRNPU, IK, MTREX, NCBP1, NCBP2, PCBP1, PCBP2, PDCD7, PHF5A, POLR2A, POLR2B, POLR2C, POLR2D, POLR2E, POLR2F, POLR2G, POLR2H, POLR2I, POLR2J, POLR2K, POLR2L, PRP4K, PRPF40A, PTBP1, PUF60, RBM10, RBM17, RBM25, RBM39, RBM5, RBMX, RNPC3, SF3A1, SF3A2, SF3A3, SF3B1, SF3B2, SF3B3, SF3B4, SF3B5, SF3B6, SMNDC1, SMU1, SNRNP25, SNRNP35, SNRNP48, SNRNP70, SNRPA, SNRPA1, SNRPB, SNRPB2, SNRPC, SNRPD1, SNRPD2, SNRPD3, SNRPE, SNRPF, SNRPG, SNRPN, SRRM1, SRRM2, SRRT, SRSF1, SRSF10, SRSF11, SRSF12, SRSF2, SRSF3, SRSF4, SRSF5, SRSF6, SRSF7, SRSF8, SRSF9, SUGP1, TCERG1, TRA2B, U2AF1, U2AF1L4, U2AF2, U2SURP, YBX1, ZCRB1, ZMAT5, ZRSR2.
SNRNP200 is functionally linked, without direction, to [same complex] CD2BP2, CLP1, CPSF1, CPSF2, CPSF3, CPSF4, CPSF6, CPSF7, CSTF1, CSTF2, CSTF2T, CSTF3, DDX23, EFTUD2, ELAVL1, ELAVL2, FIP1L1, HNRNPA0, HNRNPUL1, LSM2, LSM3, LSM4, LSM5, LSM6, LSM7, LSM8, NUDT21, PABPN1, PAPOLA, PCF11, PPIH, PRPF3, PRPF31, PRPF4, PRPF6, PRPF8, RBM42, SART1, SNRNP27, SNRNP40, SNU13, SYMPK, TXNL4A, USP39, WDR33.
SNRNP200 is functionally linked, without direction, to [shared input] HTATSF1, PPP1R8.